Class: enzyme

Ligands:
Approved drug: pentostatin (inhibitor, inhibition, selective; pIC50 10.8; human; PMID 849330)
EHNA (inhibitor, inhibition, selective; pKi 8.8; human; PMID 849330)

Target: Adenosine deaminase
Family: Adenosine turnover
Genes: human ADA; mouse Ada; rat Ada